cocaine esterase
Rhea reaction RHEA:27506

Enzyme classification: EC 3.1.1.84, cocaine esterase
Equation: cocaine + H2O = ecgonine methyl ester + benzoate + H(+)
Left side:
- cocaine [cocaine(1+)]: CHEBI:60056; formula C17H22NO4, charge 1; SMILES COC(=O)[C@H]1[C@@H](OC(=O)c2ccccc2)C[C@@H]2CC[C@H]1[NH+]2C
- H2O [water]: CHEBI:15377; formula H2O, charge 0; SMILES O
Right side:
- ecgonine methyl ester [ecgoninium methyl ester(1+)]: CHEBI:59908; formula C10H18NO3, charge 1; SMILES COC(=O)[C@@H]1[C@H]2CC[C@@H](C[C@@H]1O)[NH+]2C
- benzoate: CHEBI:16150; formula C7H5O2, charge -1; SMILES O=C([O-])c1ccccc1
- H(+) [hydron]: CHEBI:15378; formula H, charge 1; SMILES [H+]
Reaction SMILES (left to right): [H][C@]12CC[C@]([H])([C@@H](C(=O)OC)[C@@H](OC(=O)C3=CC=CC=C3)C1)[NH+]2C.[H]O[H]>>[H][C@]12CC[C@]([H])([C@@H](C(=O)OC)[C@@H](O)C1)[NH+]2C.O=C([O-])C1=CC=CC=C1.[H+]
Status: approved, chemically balanced.
Cross-references: MetaCyc RXN-11192; KEGG R06728
Specific form of: a carboxylic ester + H2O = an alcohol + a carboxylate + H(+) (RHEA:21164)

Enzymes curated in Swiss-Prot (3 proteins, 3 organisms):
- Homo sapiens (Human): CES2, Cocaine esterase (O00748; experimental; PMID:9169443)
- Rhodococcus sp. (strain MB1 Bresler): cocE, Cocaine esterase (Q9L9D7; experimental; PMID:10698749, PMID:12369817, PMID:20436035)
- Oryctolagus cuniculus (Rabbit): CES2, Cocaine esterase (P14943; by similarity)

Literature: PMID:10698749, PMID:1551831, PMID:18987161, PMID:11742345, PMID:9169443
